Subunit: SLC4A3
Organism: Homo sapiens

Complexes listed under this subunit:
1. SLC4A3 x2 [PDB; PDB:8y85, PDB:8y8k, PDB:8y86]